Organism: Homo sapiens

Complexes listed under this subunit:
- [this subunit] x2 [PDB; PDB:4ltb, PDB:9iun, PDB:6flm, PDB:4cfg, PDB:6fln]
- Ubiquitin E3 ligase ([this subunit], DDX58): RIGI, [this subunit] [CORUM, Compleat; PMID 17392790]

Subunit: TRIM25